UDP-3-O-[(3R)-3-hydroxydodecanoyl]-alpha-D-glucosamine (cpd46150) in ModelSEED biochemistry

formula C27H46N3O18P2, charge -1, mass 762.617; SMILES CCCCCCCCC[C@@H](O)CC(=O)O[C@@H]1[C@@H]([NH3+])[C@@H](OP(=O)([O-])OP(=O)([O-])OC[C@H]2O[C@@H](n3ccc(=O)[nH]c3=O)[C@H](O)[C@@H]2O)O[C@H](CO)[C@H]1O; InChIKey OLDAHSDMOKQUMM-MCDYFTFASA-M

MetaCyc CPD-25704

Formed in:
- H2O + UDP-3-O-[(3R)-3-hydroxydodecanoyl]-N-acetyl-alpha-D-glucosamine <=> Acetate + UDP-3-O-[(3R)-3-hydroxydodecanoyl]-alpha-D-glucosamine (rxn59712)
Consumed in:
- HMA + UDP-3-O-[(3R)-3-hydroxydodecanoyl]-alpha-D-glucosamine <=> ACP + UDP-2-N-[(3R)-3-hydroxytetradecanoyl]-3-O-[(3R)-3-hydroxydodecanoyl]-alpha-D-glucosamine (rxn57964)